Organism: Pseudomonas putida (Arthrobacter siderocapsulatus)

Sub-pathway: 3-carboxy-cis,cis-muconate from 3,4-dihydroxybenzoate
Step 1 of 1: Protocatechuate 3,4-dioxygenase alpha chain, gene pcaG, UniProt P00436
  Function: Part of the protocatechuate 3,4-dioxygenase complex that catalyzes the oxidative cleavage of protocatechuate (3,4-dihydroxybenzoate) to 3-carboxy-cis,cis-muconate (PubMed:16101286, PubMed:9485360). Can also use 4-fluorocatechol as a substrate (PubMed:25548185). Plays an essential role in the utilization of numerous aromatic compounds via the beta-ketoadipate pathway (Probable).
  Evidence for the pathway: curator inference (PMID:8407791)
Step 1 of 1: Protocatechuate 3,4-dioxygenase beta chain, gene pcaH, UniProt P00437, EC 1.13.11.3
  3,4-dihydroxybenzoate + O2 => 3-carboxy-cis,cis-muconate + 2 H(+) [RHEA:10084] PMID:16101286, PMID:8407791, PMID:9485360
  Cofactors: Fe(3+)
  Evidence for the pathway: curator inference (PMID:8407791)

Sub-pathway: 5-oxo-4,5-dihydro-2-furylacetate from 3-carboxy-cis,cis-muconate
Step 1 of 2: 3-carboxy-cis,cis-muconate cycloisomerase, gene pcaB, UniProt P32427, EC 5.5.1.2
  2-(carboxymethyl)-5-oxo-2,5-dihydro-2-furoate = 3-carboxy-cis,cis-muconate + H(+) [RHEA:23656]
  Location: Cytoplasm
  Function: Catalyzes an anti cycloisomerization.
Step 2 of 2: 4-carboxymuconolactone decarboxylase, UniProt P00881, EC 4.1.1.44
  (R)-2-(carboxymethyl)-5-oxo-2,5-dihydro-2-furoate + H(+) => (4,5-dihydro-5-oxofuran-2-yl)-acetate + CO2 [RHEA:23348] PMID:454663
  Evidence for the pathway: experimental (PMID:454663)

Sub-pathway: 5-oxo-4,5-dihydro-2-furylacetate from catechol
Step 2 of 3: Muconate cycloisomerase 1, gene catB, UniProt P08310, EC 5.5.1.1
  (S)-muconolactone = cis,cis-muconate + H(+) [RHEA:30031] PMID:5330966
  Cofactors: Mn(2+)
Step 3 of 3: Muconolactone Delta-isomerase, gene catC, UniProt P00948, EC 5.3.3.4
  (S)-muconolactone = (4,5-dihydro-5-oxofuran-2-yl)-acetate [RHEA:12348] PMID:5330966

Sub-pathway: acetyl-CoA and succinyl-CoA from 3-oxoadipate
Step 1 of 2: 3-oxoadipate CoA-transferase subunit A, gene pcaI, UniProt Q01103, EC 2.8.3.6
  3-oxoadipate + succinyl-CoA = 3-oxoadipyl-CoA + succinate [RHEA:12048]
Step 1 of 2: 3-oxoadipate CoA-transferase subunit B, gene pcaJ, UniProt P0A102, EC 2.8.3.6
  3-oxoadipate + succinyl-CoA = 3-oxoadipyl-CoA + succinate [RHEA:12048]
Step 2 of 2: Beta-ketoadipyl-CoA thiolase, gene pcaF, UniProt Q51956, EC 2.3.1.174
  succinyl-CoA + acetyl-CoA = 3-oxoadipyl-CoA + CoA [RHEA:19481]
  Function: Catalyzes thiolytic cleavage of beta-ketoadipyl-CoA to succinyl-CoA and acetyl-CoA.

Pathway: beta-ketoadipate pathway (aromatic compound metabolism) in Pseudomonas putida (Arthrobacter siderocapsulatus).
